ADAM15: innate immunity interactions
Curated in InnateDB. Organism: Homo sapiens.

ADAM15 interacts with GRB2 (physical association). filter binding, PMID 16374509; pull down, PMID 11741929; pull down, epithelial cell, breast adenocarcinoma cell line, PMID 18296648; affinity chromatography technology, PMID 11741929; affinity chromatography technology, PMID 18296648
ADAM15 interacts with SH3PXD2A (physical association). filter binding, PMID 16374509; phage display, PMID 16374509; pull down, epithelial cell, breast adenocarcinoma cell line, PMID 18296648; affinity chromatography technology, PMID 18296648
MAPK1 interacts with ADAM15 (physical association). pull down, epithelial cell, breast adenocarcinoma cell line, PMID 18296648; affinity chromatography technology, PMID 18296648
NCK1 interacts with ADAM15 (physical association). filter binding, PMID 16374509; pull down, epithelial cell, breast adenocarcinoma cell line, PMID 18296648; affinity chromatography technology, PMID 18296648
PTK6 interacts with ADAM15 (physical association). pull down, epithelial cell, breast adenocarcinoma cell line, PMID 18296648; affinity chromatography technology, PMID 18296648
SRC interacts with ADAM15 (physical association). filter binding, PMID 16374509; phage display, PMID 16374509; pull down, PMID 11741929; pull down, epithelial cell, breast adenocarcinoma cell line, PMID 18296648; affinity chromatography technology, PMID 18296648